# Schitoviridae ATP-dependent RecD-like DNA helicase
KEGG ortholog K26922

Functional classification:
* KEGG Orthology (KO) > Not Included in Pathway or Brite > Unclassified: genetic information processing > Viral proteins
